Mersalyl acid
KEGG compound C11336

Properties:
* Formula: C13H17HgNO6
* Exact mass: 485.0762
* Mol weight: 483.8672

Cross-references:
* CAS: 486-67-9
* PubChem: 13511
* ChEBI: 6771
* NIKKAJI: J182.230F
